# CI-988
Type: synthetic organic

Targets:
- CCK1 receptor [Cckar] (antagonist; pIC50 5.6; rat; PMID 1975695)
- CCK2 receptor [Cckbr] (antagonist; pIC50 8.8; mouse; PMID 1975695)
- CCK2 receptor [CCKBR] (antagonist; pIC50 9.1; human; PMID 8914862)